Thyroxine (T4) in neuronal tissue, Decreased leads to Reduced levels of BDNF
Key event relationship 444, AOP-Wiki
Upstream event: Thyroxine (T4) in neuronal tissue, Decreased
Downstream event: Reduced levels of BDNF

Taxa (evidence): rat (high), mouse (high)
Life stages: Birth to < 1 month (high), Adult (moderate), During brain development (high)
Sex: Mixed (high)

Part of:
- Inhibition of Na+/I- symporter (NIS) leads to learning and memory impairment (AOP 54)

Description:
It is widely accepted that the thyroid hormones (TH) have a prominent role in the development and function of the Central Nervous System (CNS) and their action has been closely linked to the cognitive function because of their importance in the neocortical development (Gilbert et al., 2012). During the early cortical network development TH has been shown to influence the number of cholinergic neurons and the degree of innervation of hippocampal CA3 and CA1 regions (Oh et al., 1991; Thompson and Potter 2000), and to regulate the morphology and function of GABAergic neurons (Westerholz et al., 2010).
One of the mediators of this regulation has been suggested to be the brain derived neurotrophic factor (BDNF), whose role in brain development and function has been very well-documented (Binder and Scharfman, 2004) and which function has been associated with TH levels in the brain (Gilbert and Lasley, 2013). Several studies have shown that TH can regulate BDNF expression in the brain (Koibuchi et al., 1999; Koibuchi and Chin, 2000; Sui and Li, 2010), with the subsequent neurodevelopmental consequences.
In view of the above evidence, it has been shown that the thyroid insufficiency (lower TH levels) results in reduction of BDNF levels (mRNA or protein) in the developmental brain.

Biological plausibility:
The importance of thyroid hormones (TH) in brain development has been recognised and investigated for many decades (Bernal, 2011). Several human studies have shown that low levels of circulating maternal TH, even in the modest degree, can lead to neurophysiological deficits in the offspring, including learning and memory deficits, or even cretinism in most severe cases (Zoeller and Rovet, 2004; Henrichs et al., 2010). The levels of serum TH at birth are not always informative, as most of the neurological deficits are present despite the normal thyroid status of the newborn. That means that the cause of these impairments is rooted in the early stages of the neuronal development during the gestational period. The nature and the temporal occurrence of these defects suggest that TH may exert their effects through the neurotrophins, as they are the main regulators of neuronal system development (Lu and Figurov, 1997). Among them, BDNF represents the prime candidate because of its critical role in CNS development and its ability to regulate synaptic transmission, dendritic structure and synaptic plasticity in adulthood (Binder and Scharfman, 2004). Additionally, hippocampus and neocortex are two of the regions characterized by the highest BDNF expression (Kawamoto et al., 1996), and are also key brain areas for learning and memory functions. Indeed, it has been shown that the thyroid insufficiency (lower TH levels) results in reduction of BDNF levels (mRNA or protein) in the developing brain, and the most likely affected brain regions are the hippocampus and cortex (Koromilas et al., 2010, Shafiee et al., 2016). The hippocampus direct and indirect interactions with the THs provide crucial information on the neurobiological basis of the hypothyroidism-induced mental retardation and neurobehavioral dysfunction. TH deficiency during the foetal and/or the neonatal period produces deleterious effects for neural growth and development (such as reduced synaptic connectivity, delayed myelination, disturbed neuronal migration, deranged axonal projections, decreased synaptogenesis and alterations in neurotransmitters' levels), possibly through decreased BDNF levels (Koromilas et al., 2010; Shafiee et al., 2016).

Empirical evidence:
The empirical support for this direct KER is moderate. There are a limited number of studies investigating TH concentrations in the brain and BDNF levels. This is due to the fact that TH is difficult to measure in the brain and TH-induced changes in BDNF expression (mRNA or protein levels) can be subtle.
For the current AOP the temporal nature of this KER is described in the context of different developmental stages (Seed et al., 2005). The impact of brain TH concentrations on regulation of TH receptor (TR) regulated genes is age-dependent for a number of genes critical for normal hippocampal development. It is widely accepted that different genes, including BDNF, are downregulated under conditions of TH insufficiency (Pathak et al, 2011). TH supplementation has been shown to reverse some of the effects on gene expression (Liu et al., 2010; Pathak et al., 2011), including also BDNF expression (Wang et al., 2012).
Many in vivo studies have focused on the determination of the relationship between TH-mediated effects and BDNF expression in the brain. The majority of the work has been performed by evaluating the effects of TH insufficiency on BDNF developmental expression profile. The results, despite some differences, are showing a trend toward BDNF down-regulation.
Reductions in BDNF mRNA and protein were observed in hypothyroid rat models, created by exposing the animals to the TPO inhibitors methimazole (MMI) (Sinha et al., 2009) or propylthiouracil (PTU) (Neveu and Arenas, 1996; Lasley and Gilbert, 2011), and perchlorate (NIS inhibitor) (Koibuchi et al., 1999; 2001). These studies supported direct associations between lower level of TH and lower BDNF expression in the developmental cerebellum, hippocampus and cortex. The dose-response relationship could not be evaluated in these studies, as they were conducted in conditions of severe maternal hypothyroidism, namely after exposure to very high doses of the chemicals.
Additionally, in more complex models of maternal hypothyroidism in rats a reduction of hippocampal and cortex BDNF expression was observed (Wang et al., 2012; Liu et al., 2010). In these latter cases, hypothyroidism was developed via thyroidectomies, and T4 supplementation was performed at specific stages during gestation.
Indirect evidences supporting this KER:
- Koibuchi et al., 2001: in this in vivo study, newborn mice were rendered hypothyroid by administering MMI (TPO inhibitor) and perchlorate (NIS inhibitor) in drinking water to their mothers. Neurotrophin-3 (NT-3) and BDNF gene expression was depressed in the perinatal hypothyroid cerebellum. Since TH levels in the brain were not measured, the same study was also included in the indirect KER "TH synthesis decrease leads to BDFN reduction".
- Morte et al., 2010: in this in vivo study, maternal and fetal hypothyroidism was induced by maternal thyroidectomy (Tx) followed by the antithyroid drug MMI (TPO inhibitor) treatment. Tx dams treated with MMI showed increased TSH (~10 fold increase) and decreased serum T4 (~95%) and serum T3 (~90%). Whilst fetuses from Tx rats had normal serum TSH and cerebral cortex T4 and T3, pups born from dams treated with MMI showed increase of TSH (~8 fold), decreased cortex T4 (~75%) and cortex T3 (~95%). Additionally, analysis of gene expression in the fetal cerebral cortex showed a reduction of Camk4 (Ca(2+) and calmodulin-activated kinase) gene expression (~70%) induced by maternal and fetal hypothyroidism. As Camk4 during development is known to induce BDNF expression (Shieh et al., 1998), a reduction of cortical TH levels (leading to Camk4 mRNA downregulation) may lead to reduction of BDNF expression and/or signaling; however, BDNF expression was not measured in Morte et al. 2010.
- da Conceição et al., 2016: in this in vivo study, thyroidectomized (i.e,. hypothyroid) adult Wistar rats showed significant increase of serum TSH (~ 750% increase vs control rats), decrease of T4 (~ 80% decrease vs control) and T3 serum levels (~ 45% decrease vs control), together with a reduced hippocampal expression of MCT8 (~ 83% decrease vs control rats), TH receptor alfa (TRα1) (~ 77 % decrease vs control), deiodinase type 2 (DIO2) (~ 90% decrease vs control), and BDNF mRNA expression in hippocampus (~ 75% decrease vs control). The reduced gene expression of TRα1 (expressed in nearly all neurons in the brain (Schwartz et al., 1992)), MCT8 and DIO2 (both essential for the regulation of glia-neuron cell interaction in TH metabolism in the brain (Remaud et al., 2014)), indicate the presence of low TH levels in the hippocampus (hippocampal hypothyroidism) in thyroidectomized rats. However, direct measures of TH (T3 or T4) brain levels were not assessed in this study.
- Pathak et al, 2011: in this in vivo study, the effect of maternal TH deficiency on neocortical development was investigated. Rat dams were exposed to MMI (TPO inhibitor) from GD6 until sacrifice. Decreased number and length of radial glia, loss of neuronal bipolarity, and impaired neuronal migration were recovered with early TH replacement (at E13-15). BDNF mRNA resulted downregulated (80% decrease at E14) while trkB expression was increased (2-fold) in hypothyroid fetuses at E14 stage. However, TH levels in the brain were not measured in this study.
Sui et al. 2010: in this in vivo study, T3, rT3 or vehicle were administered to young adult male rats either via systemic injection (i.e., IP administration of a single dose of 30 μg of T3/100 g body weight or the same dose of rT3 or the same volume of vehicle solution), or local brain infusion (i.e., intrahippocampal bilateral infusion (in the dorsal region) with 50 pmol T3, 50 pmol rT3 or vehicle (0.05% ethanol and saline solution), in 1 μl). Data showed that T3 administration increased reelin (∼ 3-fold increase relative to the vehicle group at 24 h following T3 IP injection, and ∼ 7-fold increase relative to the vehicle group after 1 h following T3 intrahippocampal injection), total BDNF (∼ 10-fold increase relative to the vehicle group at 24 h after IP injection, and ∼ 6-fold increase relative to the vehicle group at 12 h after intrahippocampal injection), and exon-specific BDNF mRNA expression in the hippocampus (after T3 IP injection: BDNF exon I and II transcripts was ∼ 50-fold higher compared to the vehicle levels, whereas exon IV and VI transcripts were ∼ 10-fold and ∼ 30-fold higher respectively; after T3 intrahippocampal injection: exon I and II: 3.5 to 4-fold; exon IV: ∼ 7-fold; exon VI: ∼ 12-fold relative to the vehicles, respectively at 2 h to 24 h (for exon I), 1 h and 6 h (for exon II), 1 h (for exon IV), and 12 h (for exon VI) after T3 infusion).
Conversely, administration of rT3 (inactive T3 isoform) through IP injection or intrahippocampal infusion did not significantly alter the hippocampal reelin or BDNF mRNA levels (two pathways critical for learning and memory processes regulation). Reelin protein levels resulted increased upon both IP injection (2-fold increase 24 h after injection) and intrahippocampal infusion of T3 (3-fold increase 4 h after infusion). Likewise, BDNF protein levels were upregulated after IP injection (~ 2.7-fold increase 24 h after injection) and intrahippocampal infusion (~ 2.5-fold increase 12 h after infusion) of T3. Analysis of transcriptional coactivators binding (e.g., cAMP response element binding protein-binding protein (CBP), and thyroid hormone receptor associated protein 220 (TRAP 220)) and RNA polymerase II (RNA Pol II)) revealed specific patterns of associations between such transcription factors and reelin or BDNF upon T3 administration. This study suggests that hippocampal BDNF mRNA and protein expression is under T3 regulation.
- Blanco et al. 2013: in this in vivo study rat dams were exposed to 0, 1 and 2 mg/kg/day of BDE-99 from GD 6 to PND 21. Data showed that transmission of maternal accumulated BDE-99 through placenta and breast milk caused a decrease of serum levels of T3 (by 13 ± 9% in the 2 mg/kg/day group), T4 (by 25 ± 13% in the 2 mg/kg/day group) and free-T4 (by up to 17 ± 9% in the 2 mg/kg/day group), causing downregulation of BDNF gene expression in the hippocampus of pups (by 32 ± 14% in the 2 mg/kg/day group). On the contrary, the expression of other TRs isoforms did not change in both cortex and hippocampus. Moreover, BDE-99 produced a delay in the spatial learning task in the water maze test (i.e., longer latency in reaching the platform at the highest BDE-99 dose vs control group), and a dose-response anxiolytic effect as revealed by the open-field test.
- Abedelhaffez and Hassan, 2013: in this in vivo study rat dams were exposed to MMI (TPO inhibitor) to induce hypothyroidism. Pups showed a decrease of plasma free T3, free T4, and growth hormone (GH), whilst plasma TSH was significantly increased. BDNF level was significantly decreased in both the hippocampus and cerebellum of rat pups.
- Shafiee et al., 2016: in this in vivo study rat dams were exposed to PTU (100 mg/L in drinking water) from embryonic day 6 to their PND 21. For 14 days (from PND 31 to 44), the rat pups were trained with either the mild treadmill exercise (TE) or the voluntary wheel exercise (VE). On PND 45-52, a water maze was used for testing their learning and memory ability. Hippocampal BDNF levels were assessed one day later. Data showed that pups exposed to PTU underwent a reduction of T4 levels (~ 70%) and an increase of TSH levels (~ 80%) at PND21. A reduction of hippocampal BDNF levels (~ 7-8% reduction comparing sedentary hypothyroid vs sedentary control pups) was observed in the treatment group. The conclusion of this quantitative study is that hypothyroidism during the foetal period and the early postnatal period is associated with the impairment of spatial learning and memory (e.g., ~ 55-60% increase of platform location latency in both sedentary hypothyroid male and female rats), and reduced hippocampal BDNF levels in both male and female rat offspring. Importantly, physical exercises (both VE and TE) significantly increased BDNF levels in both male and female hypothyroid animals (by ~ 2-3 percentage points) and improved learning and memory skills. Authors concluded that: "These findings suggest that the increase in BDNF levels following a period of physical activity in hypothyroid rat pups is an important mechanism by which exercise alleviates the learning and memory deficits induced by hypothyroidism".
- Shi et al. 2017: in this in vivo study rat dams were randomly treated with decabromdiphenylether (BDE)-209 (100, 300, and 900 mg/kg body weight) or corn oil by gavage on gestational days 6 to 20. Blood was obtained through heart puncture for TH analysis in male rat offspring on PND 60. Data indicated that BDNF protein levels in the hippocampus decreased by 13% and 33% respectively in the 300 mg/kg and 900 mg/kg dose group. Total T4 levels and free T4 levels were significantly decreased in the BDE-209 treated-group (900 mg/kg, 300 mg/kg), and total T3 levels in 300 mg/kg group were also significantly decreased compared to the control group (ctr) (no significant difference was observed in 100 mg/kg group). In this study, decreased BDNF levels are well correlated with decrease of total and free T4 levels occurring upon exposure to BDE-209.
- Mokhtari et al. 2017: in this in vivo study rats underwent transient middle cerebral artery occlusion (tMCAo) to induce ischemic brain stroke. Rats were randomly divided in four groups: Co (control), Sh (sham), tMCAo and tMCAo + T3 (intracerebroventricular injection of T3 at 25 ug/kg body administered 24 after reperfusion). T3 significantly improved the learning and memory compared with tMCAo group, as shown by Morris water maze test. Step-through latency significantly increased in the T3 group compared with tMCAo group. Moreover, BDNF mRNA and protein levels were decreased in the tMCAo compared with Co and Sh group (~ 15% decrease of protein and ~ 20% decrease of mRNA vs Co or Sh), and addition of T3 increased BDNF mRNA and proteins compared to Co, Sh and tMCAo groups (~ 94% increase of protein and ~ 750% increase of mRNA comparing tMCAo + T3 vs tMCAo). This study points out again that BDNF levels are under the control of T3.
- Sabbaghziarani et al. 2017: similar to previous study from Mokhtari et al. (2017), here cerebral ischemia was induced by MCAo in male Wistar rats; a group of rats was also injected with T3 (25 μg/kg, IV injection) at 24 hours after ischemia. BDNF gene and protein levels (along with nestin and Sox2) were increased upon T3 treatment vs ischemic group. T3 treated rats also showed higher levels of serum T3 and T4, and lower levels of TSH vs ischemic group 4 days post ischemia induction. These data globally indicate that brain increased T3 levels increase BDNF expression and protein levels.
- Kawahori et al. 2018: in this in vivo study rat dams were administered with MMI (0.025% w/v) from 2 weeks prior to conception until delivery, which induced mild maternal hypothyroxinemia during pregnancy, comparing MMI and control offspring at day 28 and day 70 after birth. MMI-exposed pups showed an impaired learning capacity in the behavior tests. Hippocampal steady-state Bdnf exon IV (responsible for neural activity-dependent Bdnf gene expression) expression was lower in MMI group than in Ctr at day 28, while at day 70, hippocampal Bdnf exon IV expression at the basal level was comparable between the two groups. Additionally, persistent DNA hypermethylation was found in the promoter region of Bdnf exon IV in the hippocampus of MMI group vs ctr, which may be responsible for the decrease of Bdnf exon IV expression in the treated group.

Uncertainties and inconsistencies:
Hypothyroidism (i.e., induced by chemicals known to inhibit TPO or NIS, or by thyroidectomy, leading to low TH serum levels) is generally associated with lower levels of BDNF in brain tissues. As described in Conceição et al., 2016, thyroidectomized adult rats, apart from showing reduced TH levels, also presented reduced hippocampal gene expression of MCT8, TRα1, DIO2 and BDNF, which support a link between hippocampal hypothyroidism and reduced BDNF levels.
However, despite the fact that many in vivo studies have shown a correlation between hypothyroidism and BDNF expression in the brain, there are no studies simultaneously measuring the levels of both TH and BDNF in the brain. Therefore, no clear consensus can be reached by the overall evaluation of the existing data. There are numerous conflicting studies showing no significant change in BDNF mRNA or protein levels under hypothyroid conditions (Alvarez-Dolado et al., 1994; Bastian et al., 2010; 2012; Royland et al., 2008; Lasley and Gilbert, 2011).However, the results of these studies cannot exclude the possibility of temporal- or region-specific decreased BDNF effects as a consequence of foetal hypothyroidism. A transient TH-dependent BDNF reduction in early postnatal life can be followed by a period of normal BDNF levels or, on the contrary, normal BDNF expression in the early developmental stages is not predictive of equally normal BDNF expression throughout development. Moreover, significant differences in study design, the assessed brain regions, the age and the method of assessment in the existing studies, further complicate result interpretation.
- In Alvarez-Dolado et al. 1994, hypothyroid rats showed decreased trk (BDNF receptor) mRNA levels in the striatum on PND 5, PND 15 and in adults, increase of the low affinity neurotrophin receptor p75LNGFR mRNA in hypothyroid cerebellum on PND 5 and PND 15, decrease of nerve growth factor (NGF) mRNA in the cortex, hippocampus, and cerebellum of hypothyroid rats on neonatal hypothyroid rats on PND 15 and also after adult-onset hypothyroidism, whilst the relatively high expression of the two BDNF mRNAs did not change in any brain area.
- Bastian et al. (2010) assessed the effects Cu and Fe deficiencies on circulating and brain TH levels during development in pregnant rat dams rendered Cu deficient (CuD), Fe deficient (FeD), or TH deficient (by PTU treatment) from early gestation through weaning. Serum T4 and T3, and brain T3 levels were subsequently measured in PND 12 pups. Despite the remarkable decrease of serum TH and brain T3 induced by PTU treatment (and also by CuD and FeD), no significant changes of Bdnf IV mRNA levels were found. Authors commented that 'one explanation for this discrepancy is that many of the previous studies were performed using discrete brain regions, whereas this study was performed on whole-brain RNA'. Along the same line, in a follow up study, Bastian et al. (2012) could not find statistically significant reductions of Bdnf IV, Bdnf VI, and total Bdnf mRNA levels in hippocampus or cerebral cortex of Fe and TH deficient pups.
- Royland et al. (2008) assessed the effects of a PTU (TPO inhibitor) administration to pregnant rats from gestational day 6 until sacrifice of pups prior to weaning. However, PTU treatment did not change the expression of Bdnf at the mRNA level.
- In Lasley and Gilbert, 2011 study, different concentrations of PTU were administered to rat pregnant dams from gestational day 6 until weaning of the pups. Pups were sacrificed on PND 14, PND 21 and PND 100, analysis of TH serum levels was performed, along with analysis of hippocampal, cortical, and cerebellar levels of BDNF protein. While PTU caused a strong decrease of TH serum levels, no differences in BDNF protein were detected in the pre-weanling animals as a function of PTU exposure. On the contrary, dose-dependent decrease of BDNF levels emerged in adult males as a consequence of prenatal exposure despite the return to control TH levels. These findings reflect the potential for delayed impact of even modest TH reductions during critical periods of brain development on BDNF, a protein important for normal synaptic formation, as commented by the authors of this study.
It should also be considered that in severe models of TH deficiency, BDNF responsivity to TH is regulated in a promoter-, age-, and brain region-specific fashion (as described by Anderson and Mariash, 2002), and even modest differences of these parameters in study design may explain inconsistencies in study results.
The absence of significant changes in BDNF levels in the above cited studies could be also due to different sensitivity of analythical tools, experimental design and statistical processing of the results.
While PTU (TPO inhibitor) has been shown to decrease serum TH levels and brain BDNF protein levels and mRNA expression in offspring born from PTU-treated rat dams (Shafiee et al. 2016; Chakraborty et al., 2012; Gilbert et al. 2016), in Cortés et al., 2012 study, treatment of adult male Sprague-Dawley rats with PTU induced an increase in the amount of BDNF mRNA in the hippocampus, while the content of TrkB, the receptor for BDNF, resulted reduced at the postsynaptic density (PSD) of the CA3 region compared with controls. Treated rats presented also thinner PSD than control rats, and a reduced content of NMDAr subunits (NR1 and NR2A/B subunits) at the PSD in hypothyroid animals. While these data indicate differential effects elicited by PTU (i.e., TPO inhibition) on BDNF expression/regulation comparing the adult vs foetal brain, downregulation of TrkB receptors still leads to decrease signalling pathways regulated by BDNF.

Quantitative understanding:
There are no consistent quantitative data linking TH levels in the brain and the level of BDNF expression (mRNA or protein), due to differences in study designs, dose regimes and the methods used to assess the endpoints.
As discussed in the Empirical support section, there are some quantitative data in support of the indirect KER “Decreased of TH synthesis leads to reduced BDNF release”, but not to this direct KER.

Taxonomic applicability:
The connection between TH levels and BDNF expression has been studied only in rodent models up to date (see above studies).

References:
Alvarez-Dolado M, Iglesias T, Rodrıguez-Pena A, Bernal J, Munoz A. (1994). Expression of neurotrophins and the trk family of neurotrophin receptors in normal and hypothyroid rat brain. Brain Res Mol Brain Res. 27:249–257.
Abedelhaffez AS, Hassan A (2013). Brain derived neurotrophic factor and oxidative stress index in pups with developmental hypothyroidism: neuroprotective effects of selenium. Acta Physiol Hung. Jun;100(2):197-210.
Anderson GW, Mariash CN. 2002. Molecular aspects of thyroid hormone-regulated behavior. In: Pfaff DW, Arnold AP, Etgen AM, Fahrbach SE, Rubin RT, editors. , eds. Hormones, brain and behavior. San Diego: Academic Press; 539–566.
Blanco J, Mulero M, Heredia L, Pujol A, Domingo JL, Sánchez DJ (2013). Perinatal exposure to BDE-99 causes learning disorders and decreases serum thyroid hormone levels and BDNF gene expression in hippocampus in rat offspring. Toxicology. Jun 7;308:122-8.
Bastian TW, Anderson JA, Fretham SJ, Prohaska JR, Georgieff MK, Anderson GW. (2012). Fetal and neonatal iron deficiency reduces thyroid hormone-responsive gene mRNA levels in the neonatal rat hippocampus and cerebral cortex. Endocrinology 153: 5668–5680.
Bastian TW, Prohaska JR, Georgieff MK, Anderson GW. (2010). Perinatal iron and copper deficiencies alter neonatal rat circulating and brain thyroid hormone concentrations. Endocrinology 151:4055–4065.
Bernal J. (2011). Thyroid hormone transport in developing brain. Curr Opin Endocrinol Diab Obes 18:295–299.
Binder DK, Scharfman HE. (2004). Brain-derived neurotrophic factor. Growth Factors. 22(3):123–131
Chakraborty G, Magagna-Poveda A, Parratt C, Umans JG, MacLusky NJ, Scharfman HE. (2012). Reduced hippocampal brain-derived neurotrophic factor (BDNF) in neonatal rats after prenatal exposure to propylthiouracil (PTU). Endocrinology 153:1311–1316.
Cortés C, Eugenin E, Aliaga E, Carreño LJ, Bueno SM, Gonzalez PA, Gayol S, Naranjo D, Noches V, Marassi MP, Rosenthal D, Jadue C, Ibarra P, Keitel C, Wohllk N, Court F, Kalergis AM, Riedel CA. (2012). Hypothyroidism in the adult rat causes incremental changes in brain-derived neurotrophic factor, neuronal and astrocyte apoptosis, gliosis, and deterioration of postsynaptic density. Thyroid. Sep;22(9):951-63.
da Conceição RR, Laureano-Melo R, Oliveira KC, de Carvalho Melo MC, Kasamatsu TS, de Barros Maciel RM, de Souza JS, Giannocco G. (2016). Antidepressant behavior in thyroidectomized Wistar rats is induced by hippocampal hypothyroidism. Physiol Behav. Apr 1;157:158-64.
Gilbert ME, Lasley SM. (2013). Developmental thyroid hormone insufficiency and brain development: a role for brain-derived neurotrophic factor (BDNF)? Neurosci 239: 253-270.
Gilbert ME, Rovet J, Chen Z, Koibuchi N. (2012). Developmental thyroid hormone disruption: prevalence, environmental contaminants and neurodevelopmental consequences. Neurotoxicology 33(4):842-852.
Gilbert ME, Sanchez-Huerta K, Wood C. (2016). Mild Thyroid Hormone Insufficiency During Development Compromises Activity-Dependent Neuroplasticity in the Hippocampus of Adult Male Rats. Endocrinology, Feb;157(2):774-87
Henrichs J, Bongers-Schokking JJ, Schenk JJ, Ghassabian A, Schmidt HG, Visser TJ, Hooijkaas H, de Muinck Keizer-Schrama SM, Hofman A, Jaddoe VV, Visser W, Steegers EA, Verhulst FC, de Rijke YB, Tiemeier H. (2010). Maternal thyroid function during early pregnancy and cognitive functioning in early childhood: the generation R study. J Clin Endocrinol Metab 95:4227–4234.
Kawahori K, Hashimoto K, Yuan X, Tsujimoto K, Hanzawa N, Hamaguchi M, Kase S, Fujita K, Tagawa K, Okazawa H, Nakajima Y, Shibusawa N, Yamada M, Ogawa Y (2018). Mild Maternal Hypothyroxinemia During Pregnancy Induces Persistent DNA Hypermethylation in the Hippocampal Brain-Derived Neurotrophic Factor Gene in Mouse Offspring. Thyroid. Mar;28(3):395-406.
Kawamoto Y, Nakamura S, Nakano S, Oka N, Akiguchi I, Kimura J. (1996). Immunohistochemical localization of brain-derived neurotrophic factor in adult rat brain. Neurosci 74(4):1209-1226.
Koibuchi N, Chin WW. (2000). Thyroid hormone action and brain development. Trends Endocrinol Metab. 11(4):123-128.
Koibuchi N, Yamaoka S, Chin WW. (2001). Effect of altered thyroid status on neurotrophin gene expression during postnatal development of the mouse cerebellum. Thyroid 11:205–210.
Koibuchi N, Fukuda H, Chin WW. (1999). Promoter-specific regulation of the brain-derived neurotrophic factor gene by thyroid hormone in the developing rat cerebellum. Endocrinol 140: 3955–3961.
Koromilas C1, Liapi C, Schulpis KH, Kalafatakis K, Zarros A, Tsakiris S. (2010). Structural and functional alterations in the hippocampus due to hypothyroidism. Metab Brain Dis 25(3):339-54.
Lasley SM, Gilbert ME. (2011). Developmental thyroid hormone insufficiency reduces expression of brain-derived neurotrophic factor (BDNF) in adults but not in neonates. Neurotoxicol Teratol 33:464–472.
Liu D, Teng W, Shan Z, Yu X, Gao Y, Wang S, Fan C, Wang H, Zhang H. (2010). The effect of maternal subclinical hypothyroidism during pregnancy on brain development in rat offspring. Thyroid 20:909–915.
Lu B, Figurov A. (1997). Role of neurotrophins in synapse development and plasticity. Rev Neurosci 8:1–12.
Mokhtari T, Akbari M, Malek F, Kashani IR, Rastegar T, Noorbakhsh F, Ghazi-Khansari M, Attari F, Hassanzadeh G (2017). Improvement of memory and learning by intracerebroventricular microinjection of T3 in rat model of ischemic brain stroke mediated by upregulation of BDNF and GDNF in CA1 hippocampal region. Daru. Feb 15;25(1):4.
Morte B, Diez D, Auso E, Belinchon MM, Gil-Ibanez P, Grijota-Martinez C, Navarro D, de Escobar GM, Berbel P, Bernal J (2010a) Thyroid hormone regulation of gene expression in the developing rat fetal cerebral cortex: prominent role of the Ca2+/calmodulin-dependent protein kinase IV pathway. Endocrinology 151:810-820.
Neveu I, Arenas E. (1996.) Neurotrophins promote the survival and development of neurons in the cerebellum of hypothyroid rats in vivo. J Cell Biol 133:631–646.
Oh JD, Butcher LL, Woolf NJ (1991). Thyroid hormone modulates the development of cholingergic terminal fields in the rat forebrain: relation to nerve growth factor receptor. Devl Brain Res 59:133–142.
Pathak A, Sinha RA, Mohan V, Mitra K, Godbole MM. 2011. Maternal thyroid hormone before the onset of fetal thyroid function regulates reelin and downstream signaling cascade affecting neocortical neuronal migration. Cerebral cortex. Jan;21:11-21.
Remaud S, Gothié JD, Morvan-Dubois G, Demeneix BA (2014). Thyroid hrmone signaling and adult neurogenesis in mammals. Front. Endocrinol., 5, p. 40
Royland JE, Parker JS, Gilbert ME. (2008). A genomic analysis of subclinical hypothyroidism in hippocampus and neocortex of the developing rat brain. J Neuroendocrinol 20:1319–1338.
Schwartz HL, Strait KA, Ling NC, Oppenheimer JH (1992). Quantitation of rat-tissue thyroid-hormone binding-receptor isoforms by immunoprecipitation of nuclear triiodothyronine binding-capacity. J. Biol. Chem., 267 (17), pp. 11794–11799.
Sabbaghziarani F, Mortezaee K, Akbari M, Kashani IR, Soleimani M, Hassanzadeh G, Zendedel A (2017). Stimulation of neurotrophic factors and inhibition of proinflammatory cytokines by exogenous application of triiodothyronine in the rat model of ischemic stroke. Cell Biochem Funct. Jan;35(1):50-55.
Shafiee SM, Vafaei AA, Rashidy-Pour A (2016). Effects of maternal hypothyroidism during pregnancy on learning, memory and hippocampal BDNF in rat pups: beneficial effects of exercise. Neuroscience, 329, pp. 151-161.
Shi R, Xie X, Gao Y, Zhou YJ, Zhang Y, Chen LM, Tian Y (2017). [The effects of prenatal exposure to brominated diphenyl ethers-209 to the influence of male offspring rats hippocampus BDNF potein expression and its mechanism of action]. Zhonghua Lao Dong Wei Sheng Zhi Ye Bing Za Zhi. Sep 20;35(9):652-655.
Shieh PB, Hu SC, Bobb K, Timmusk T, Ghosh A (1998). Identification of a signaling pathway involved in calcium regulation of BDNF expression. Neuron 20:727–740
Sinha RA, Pathak A, Kumar A, Tiwari M, Shrivastava A, Godbole MM. (2009). Enhanced neuronal loss under perinatal hypothyroidism involves impaired neurotrophic signaling and increased proteolysis of p75(NTR). Mol Cell Neurosci 40:354–364.
Sui L, Li BM. (2010). Effects of perinatal hypothyroidism on regulation of reelin and brain-derived neurotrophic factor gene expression in rat hippocampus: role of DNA methylation and histone acetylation. Steroids 75:988–997.
Sui L, Ren WW, Li BM (2010). Administration of thyroid hormone increases reelin and brain-derived neurotrophic factor expression in rat hippocampus in vivo. Brain Res. Feb 8;1313:9-24.
Thompson CC, Potter GB. (2000). Thyroid hormone action in neural development. Cereb Cortex. Oct;10(10):939-45.
Wang S, Teng W, Gao Y, Fan C, Zhang H, Shan Z. (2012). Early levothyroxine treatment on maternal subclinical hypothyroidism improves spatial learning of offspring in rats. J Neuroendocrinol 24:841–848.
Westerholz S, deLima AD, Voigt T. (2010). Regulation of early spontaneous network activity and GABAergic neurons development by thyroid hormone. Neurosci 168:573–589.
Wu Y, Beland FA1, Fang JL. (2016). Effect of triclosan, triclocarban, 2,2',4,4'-tetrabromodiphenyl ether, and bisphenol A on the iodide uptake, thyroid peroxidase activity, and expression of genes involved in thyroid hormone synthesis. Toxicol In Vitro. Apr;32:310-9.
Zoeller RT, Rovet J. (2004). Timing of thyroid hormone action in the developing brain: clinical observations and experimental findings. J Neuroendocrinol 16:809–818.